5-phospho-alpha-D-ribose 1-diphosphate biosynthesis in Methanothermobacter thermautotrophicus (strain ATCC 29096 / DSM 1053 / JCM 10044 / NBRC 100330 / Delta H) (Methanobacterium thermoautotrophicum)

Class: Metabolic intermediate biosynthesis

Sub-pathway: 5-phospho-alpha-D-ribose 1-diphosphate from D-ribose 5-phosphate (route I)
Step 1 of 1: Ribose-phosphate pyrophosphokinase, gene prs (MTH_784), UniProt O26877, EC 2.7.6.1
  D-ribose 5-phosphate + ATP = 5-phospho-alpha-D-ribose 1-diphosphate + AMP + H(+) [RHEA:15609]
  Cofactors: Mg(2+)
  Location: Cytoplasm
  Function: Involved in the biosynthesis of the central metabolite phospho-alpha-D-ribosyl-1-pyrophosphate (PRPP) via the transfer of pyrophosphoryl group from ATP to 1-hydroxyl of ribose-5-phosphate (Rib-5-P).
  Evidence for the pathway: by sequence model
